MNXR156927: Exchange of Methyl-Succinate

Reaction: 2-methylbutanedioic acid [side 1] = 2-methylbutanedioic acid [side 2]
Mass and charge balanced. Transport between compartments.
Compounds:
- 2-methylbutanedioic acid (MNXM1368689; chebi:91315), C5H8O4, charge 0, SMILES CC(CC(=O)O)C(=O)O

The same reaction in each source database:
- BiGG EX_methsucc_e (Exchange of Methyl-Succinate): Methyl-Succinate [model boundary] = Methyl-Succinate [extracellular]
- BiGG METHSUCCte (Transport of Methyl-Succinate): Methyl-Succinate [extracellular] = Methyl-Succinate [cytosol]
- VMH METHSUCCte: Methyl-Succinate [cytosol] => Methyl-Succinate [extracellular]
